NAPA (N-ethylmaleimide-sensitive factor attachment protein, alpha)
Signalling relations curated in SPIKE. Organism: Homo sapiens.

Interacts with: GOSR2 (IP) [PMID 16189514]; SNAP23 (IP) [PMID 16189514]; NSF (IP) [PMID 20562859]; POLR1H (IP) [PMID 16713569]; HGS (IP) [PMID 16713569]; STX7 (IP) [PMID 16189514]; RTN4 (IP) [PMID 16189514]; GOSR1 (IP) [PMID 16189514]; STX4 (IP) [PMID 16189514]; STX5 (IP) [PMID 16189514]; STX8 (IP) [PMID 16189514]